Relations of Homo sapiens ATP11B in Comparative Toxicogenomics Database, through Pathway Commons
Pathway Commons computed the links between genes from records about chemicals. Many just mean that two genes share a chemical or a treatment in the cited papers.

ATP11B has its expression controlled by NOG [PMID 27188386].
ATP11B is affected by 17beta-estradiol [PMID 21185374]; 17beta-hydroxy-5alpha-androstan-3-one [PMID 29581250]; CGP 52608 [PMID 28238834]; MeIQx [PMID 20816883]; aflatoxin B1 [PMID 27153756]; all-trans-retinoic acid [PMID 33167477]; antimycin A [PMID 33512557]; aristolochic acid A [PMID 33212167]; bisphenol A [PMID 31601247]; butanal [PMID 26079696]; cyclosporin A [PMID 25562108]; deguelin [PMID 33512557]; diazinon [PMID 22964155]; dicrotophos [PMID 28302478]; dorsomorphin [PMID 27188386]; doxorubicin [PMID 29803840]; geldanamycin [PMID 26705709]; hexadecanoic acid [PMID 28073184]; mercury dichloride [PMID 27188386]; methyl methanesulfonate [PMID 23649840]; paracetamol [PMID 21420995]; phenylmercury acetate [PMID 26272509, 27188386]; rotenone [PMID 33512557]; thimerosal [PMID 27188386]; urethane [PMID 28818685].
ATP11B is affected by valproic acid [PMID 23179753, 24383497, 26272509, 27188386, 28001369]; vorinostat [PMID 27188386].
ATP11B is in a complex with RORA.